# GLIS2
Type: protein
Organism: Homo sapiens
Identifier: Q9BZE0
Protein name: Zinc finger protein GLIS2

Curated causal relations that act on it:
CSNK1A1L (Casein kinase I isoform alpha-like) up-regulates GLIS2 (indirect).
  Evidence (PMID 17289029; Homo sapiens): We decided to focus on the interaction between _-catenin and glis2. the critical role of the first zinc finger motif was confirmed by the observation that a point mutation in the first zinc finger motif, that destroys its tetrahedral configuration, abolished the interaction. _-catenin contains several functional domains, the amino terminus interacts with gsk3_ and casein kinase i_ (ck1) binding sites while its 12 armadillo repeats provides an interface for tcf/lefs, the co-activator cbp, and several other proteins

RAB23 (Ras-related protein Rab-23) down-regulates GLIS2 (indirect).
  Evidence (PMID 16364285; Homo sapiens): Based on su(fu) function, we predict that rab23 can interact with all gli1 molecules including gli1, gli2 and gli3, and inhibit their transcriptional activities and nuclear localization.

PRKACA (cAMP-dependent protein kinase catalytic subunit alpha) down-regulates the activity of GLIS2 by phosphorylation.
  Evidence (PMID 16537363; Homo sapiens, neuron): Protein kinase a (pka) and glycogen synthase kinase 3beta sequentially phosphorylate gli2 at multiple sites, identified by mutagenesis, thus resulting in a reduction of its transcriptional activity

SUFU (Suppressor of fused homolog) down-regulates GLIS2 by relocalization.
  Evidence (PMID 16316410; Homo sapiens, prostate gland cancer cell): Negative regulation of gli1 and gli2 activator function by suppressor of fused through multiple mechanisms.Together, these observations reveal that su(fu) regulates the activity of gli1 and gli2 through distinct cytoplasmic and nuclear mechanisms.